Kinetic measurements of one enzymatic reaction
Encephalitozoon cuniculi: methionyl aminopeptidase (EC 3.4.11.18), MAP2 (Q8SR45). Source: Structure of a microsporidian methionine aminopeptidase type 2 complexed with fumagillin and TNP-470 (PMID 19660503).
  forward direction; cofactor Co2+; rate law Michaelis-Menten; recombinant; 37 °C; concentration(unknown compound) 0.01 mg/ml, concentration(Co2+) 0.0001 M, Km(Met-Ala-Ser) 0.00195 ± 0.00014 M, Vmax 1.217e-10 ± 2.833e-11 mol/s, concentration(Met-Ala-Ser) 0.0001 to 0.008 M
  forward direction; inhibited by Fumagillin; cofactor Co2+
  forward direction; inhibited by TNP-470; cofactor Co2+
  forward direction; cofactor Co2+
  forward direction; cofactor Mn2+
  forward direction; cofactor Fe2+
Homo sapiens: methionyl aminopeptidase (EC 3.4.11.18), METAP2 (P50579). Source: Structure of a microsporidian methionine aminopeptidase type 2 complexed with fumagillin and TNP-470 (PMID 19660503).
  forward direction; cofactor Co2+; rate law Michaelis-Menten; recombinant; 37 °C; Km(Met-Ala-Ser) 0.00208 ± 0.00061 M, Vmax 3.833e-11 ± 3.333e-14 mol/s, concentration(Met-Ala-Ser) 0.0001 to 0.008 M, concentration(Co2+) 0.0001 M, concentration(unknown compound) 0.01 mg/ml
  forward direction; inhibited by Fumagillin; cofactor Co2+
  forward direction; inhibited by TNP-470; cofactor Co2+
  forward direction; cofactor Co2+
Mycobacterium tuberculosis: methionyl aminopeptidase (EC 3.4.11.18), map (P9WK19). Source: Expression and characterization of two functional methionine aminopeptidases from Mycobacterium tuberculosis H37Rv (PMID 19688379).
  forward direction; cofactor Co2+; recombinant; 37 °C; concentration(Co2+) 0.0002 M, concentration(Met-Ala-Ser) 0.0001 to 0.004 M, Km(Met-Ala-Ser) 0.000394 M, kcat 74.3 s^-1
Mycobacterium tuberculosis: methionyl aminopeptidase (EC 3.4.11.18), map-1 (P9WK21). Source: Expression and characterization of two functional methionine aminopeptidases from Mycobacterium tuberculosis H37Rv (PMID 19688379).
  forward direction; cofactor Co2+; recombinant; 37 °C; kcat 19.8 s^-1, Km(Met-Ala-Ser) 1.8e-05 M, concentration(Met-Ala-Ser) 0.0001 to 0.004 M, concentration(Co2+) 0.0002 M

Reaction: H2O + Met-Ala-Ser <-> L-Methionine + Ala-Ser (SABIO-RK)